Reaction: CMP + a 1,2-diacyl-3-[3-(N-acetyl-alpha-D-neuraminyl)-beta-D-galactosyl]-sn-glycerol + H(+) = CMP-N-acetyl-beta-neuraminate + a 1,2-diacyl-3-O-(beta-D-galactopyranosyl)-sn-glycerol
Mass and charge balanced.
Compounds:
- CMP (MNXM1103302; chebi:60377), C9H12N3O8P, charge -2, SMILES NC1=NC(=O)N([C@@H]2O[C@H](COP(=O)([O-])[O-])[C@@H](O)[C@H]2O)C=C1
- a 1,2-diacyl-3-[3-(N-acetyl-alpha-D-neuraminyl)-beta-D-galactosyl]-sn-glycerol (MNXM13986; metacycM:12-DIACYL-3-3-ETCETERA-GLYCEROL), C22H32NO18*2, charge -1, SMILES [*]C(=O)OC[C@H](CO[C@@H]1O[C@H](CO)[C@H](O)[C@H](O[C@]2(C(=O)[O-])C[C@H](O)[C@@H](NC(C)=O)[C@H]([C@H](O)[C@H](O)CO)O2)[C@H]1O)OC([*])=O
- H(+) (MNXM1; mnx:PROTON), H, charge 1, SMILES [H+]
- CMP-N-acetyl-beta-neuraminate (MNXM1103953; chebi:57812), C20H29N4O16P, charge -2, SMILES CC(=O)N[C@H]1[C@H]([C@H](O)[C@H](O)CO)O[C@](OP(=O)([O-])OC[C@H]2O[C@@H](N3C=CC(N)=NC3=O)[C@H](O)[C@@H]2O)(C(=O)[O-])C[C@@H]1O
- a 1,2-diacyl-3-O-(beta-D-galactopyranosyl)-sn-glycerol (MNXM741361; metacycM:D-Galactosyl-12-diacyl-glycerols), C11H16O10*2, charge 0, SMILES [*]C(=O)OC[C@H](CO[C@@H]1O[C@H](CO)[C@H](O)[C@H](O)[C@H]1O)OC([*])=O

The same reaction in each source database:
- MetaCyc: CMP-N-acetyl-beta-neuraminate + a 1,2-diacyl-3-O-(beta-D-galactopyranosyl)-sn-glycerol => a 1,2-diacyl-3-[3-(N-acetyl-alpha-D-neuraminyl)-beta-D-galactosyl]-sn-glycerol + CMP + H+

Names: galactosyldiacylglycerol alpha-2,3-sialyltransferase
EC numbers: 2.4.3.5 (galactosyldiacylglycerol alpha-2,3-sialyltransferase)
Source identifiers: MetaCyc 2.4.99.5-RXN
MetaNetX MNXR115170
